Pathway figure: Synthetic Alpha-Bromo-2′,3,4,4′-Tetramethoxychalcone (Alpha-Br-TMC) Inhibits the JAK/STAT Signaling Pathway
Paper: The Synthetic α-Bromo-2′,3,4,4′-Tetramethoxychalcone (α-Br-TMC) Inhibits the JAK/STAT Signaling Pathway. Sophia Pinz, et al. PLoS One. 2014;9(3):e90275. PMC3940872, F7
Candidate Homo sapiens genes, from OCR of the figure and alias matching: JAK2, JUNB, OSM

Caption: IL-3 binding to the α/βc chains of the IL-3 receptor leads to activation of the receptor-associated JAK2 tyrosine kinase by trans-phosphorylation. In turn, JAK2-mediated activation of the STAT5, MAPK and AKT pathways via phosphorylation (broad arrows) results in induced transcription of downstream target genes (thin arrows). We showed that α-Br-TMC inhibits JAK2 phosphorylation, hence impairing JAK2-regulated signaling pathways. In addition and independently of JAK2, α-Br-TMC inhibits STAT5 activity. Concomitantly, STAT5A and STAT5B protein mobility in SDS-PAGE is altered, indicating a change in their post-translational modification state induced by α-Br-TMC, which might be associated to STAT5 altered transcriptional activity.
